6-methylbenz(a)anthracene
Rattus norvegicus, Comparative Toxicogenomics Database, MeSH C046305

6-methylbenz(a)anthracene results in increased expression of mRNA:
- Akr1c14, Cyp1a1, Cyp1b1 (PMID 18205319)

6-methylbenz(a)anthracene binds to protein:
- Ahr (PMID 3024361)

6-methylbenz(a)anthracene results in increased activity of protein:
- Ahr (PMID 18205319)
